MNXR204590: reaction in the MetaNetX namespace

Reaction: phosphatidate(2-) (MNXM1564049) + N-dodecanoylethanolamine (MNXM59819) = PE(12:0/0:0) (MNXM32692) + H2O (WATER)
Not balanced or not checked.
Compounds:
- phosphatidate(2-) (MNXM1564049; vmhM:pa_hs), C5H5O8P*2, charge -2, SMILES [*]C(=O)OCC(COP(=O)([O-])[O-])OC([*])=O
- N-dodecanoylethanolamine (MNXM59819; chebi:85263), C14H29NO2, charge 0, SMILES CCCCCCCCCCCC(=O)NCCO
- PE(12:0/0:0) (MNXM32692; chebi:168574), C17H36NO7P, charge 0, SMILES CCCCCCCCCCCC(=O)OC[C@@H](O)COP(=O)(O)OCCN
- H2O (WATER; mnx:WATER), H2O, charge 0, SMILES [H]O[H]

The same reaction in each source database:
- VMH DIDECAETH: Water + 1-Didecanoylglycerophosphoethanolamine (C12:0 Pe) => phosphatidate(2-) + C12:0-Ethanolamide, Didecanoyl Ethanolamide
